Relations of Homo sapiens AKIP1 in Comparative Toxicogenomics Database, through Pathway Commons

AKIP1 is affected by (-)-epigallocatechin 3-gallate [PMID 22079256]; 17beta-estradiol [PMID 23019147]; 17beta-hydroxy-17-methylestra-4,9,11-trien-3-one [PMID 17010196]; acrolein [PMID 32699268]; aflatoxin B1 [PMID 27153756]; alpha-pinene [PMID 32699268]; aristolochic acid A [PMID 33212167]; benzo[a]pyrene [PMID 27901495]; cisplatin [PMID 27392435, 27594783]; cobalt dichloride [PMID 19376846]; copper(II) sulfate [PMID 19549813]; cyclosporin A [PMID 20106945]; doxorubicin [PMID 29803840]; ethyl methanesulfonate [PMID 23649840]; menadione [PMID 20044591]; methyl methanesulfonate [PMID 23649840]; ozone [PMID 32699268]; paracetamol [PMID 22230336]; potassium chromate [PMID 22079256]; sunitinib [PMID 31533062]; trichostatin A [PMID 24935251]; valproic acid [PMID 24935251]; volatile organic compound [PMID 32699268]; zoledronic acid [PMID 24714768].